Pathway figure: Role of Axin2 in Wnt signal transduction
Paper: Wnt/β-Catenin/Tcf Signaling Induces the Transcription of Axin2, a Negative Regulator of the Signaling Pathway. Eek-hoon Jho, et al. Mol Cell Biol. 2002 Feb;22(4):1172-1183. PMC134648, F8
Candidate Homo sapiens genes, from OCR of the figure and alias matching: APC, GSK3B, AXIN2, CTNNB1, TEF
Candidate Mus musculus genes, from OCR of the figure and alias matching: Apc, Gsk3b, Axin2, Ctnnb1, Tef

Caption: A model for the role of Axin2 in Wnt signal transduction. Upon transduction of a Wnt signal, transcription of the Axin2 gene is induced via the β-catenin/Tcf pathway. Our point mutation analysis, as well as data from cotransfection of DN-Tcf, suggests that Axin2 expression is controlled by Tcf/LEF factors. In addition to direct induction, Axin2 may be further induced by an indirect mechanism, in which Tcf enhances the expression of unknown transcription factor(s) X, which in turn enhances Axin2 expression through a mechanism not requiring the Tcf/LEF binding sites. Thus, Axin2 may provide a negative feedback loop for the down regulation of β-catenin to normal levels after a Wnt signal.
